EC 2.1.1.261: 4-dimethylallyltryptophan N-methyltransferase

Reaction catalysed:
- 4-(3-methylbut-2-enyl)-L-tryptophan + S-adenosyl-L-methionine = 4-(3-methylbut-2-enyl)-L-abrine + S-adenosyl-L-homocysteine + H(+)
Comments:
- The enzyme catalyzes a step in the pathway leading to biosynthesis of ergot alkaloids in certain fungi.
Class: Transferases (EC 2.-.-.-) > Transferring one-carbon groups (EC 2.1.-.-) > Methyltransferases (EC 2.1.1.-)
Rhea reactions: 4-(3-methylbut-2-enyl)-L-tryptophan + S-adenosyl-L-methionine = 4-(3-methylbut-2-enyl)-L-abrine + S-adenosyl-L-homocysteine + H(+) (RHEA:34435)
Pathways recorded on its proteins:
- Alkaloid biosynthesis; ergot alkaloid biosynthesis (10)

Swiss-Prot proteins (10 in 10 organisms):
- Arthroderma otae (strain ATCC MYA-4605 / CBS 113480) (Microsporum canis): easF (C5FTN1)
- Aspergillus fumigatus (Neosartorya fumigata): fgaMT (B6D5I7)
- Aspergillus fumigatus (strain ATCC MYA-4609 / CBS 101355 / FGSC A1100 / Af293) (Neosartorya fumigata): easF (Q4WZ60)
- Claviceps fusiformis (Ergot fungus): easF (A8C7S0)
- Claviceps purpurea (Ergot fungus) (Sphacelia segetum): easF (Q5G5T6)
- Claviceps purpurea (strain 20.1) (Ergot fungus) (Sphacelia segetum): easF (M1W5Z7)
- Epichloe festucae var. lolii (Neotyphodium lolii) (Acremonium lolii): easF (A2TBU2)
- Penicillium roqueforti (strain FM164): ifgB (W6QL00)
- Trichophyton mentagrophytes (strain ATCC MYA-4681 / CBS 112371) (Arthroderma benhamiae): easF (D4AK46)
- Trichophyton verrucosum (strain HKI 0517): easF (D4D447)
